Glypican 3 network

Organism: Homo sapiens
Source: NCI-Nature Pathway Interaction Database glypican_3pathway

Outcomes:
- apoptosis: activated by: JNK1-2-active (MAPK8)
- embryonic digit morphogenesis: activated by: GPC3
- embryonic digit morphogenesis: activated by: BMP4
- kidney development: activated by: FGF7
- kidney development: activated by: GPC3
- skeletal system development: activated by: GPC3
- skeletal system development: activated by: BMP4

Steps (the source gives no order; links and order are inferred where one step's product is used by another):

(1) Complex assembly
Inputs: GPC3
Outputs: GPC3 heterodimer {active}
Compartment: plasma membrane
Enzyme or catalyst: FURIN [intracellular]
Where:
  GPC3 heterodimer {active} = complex of GPC3 beta, GPC3 alpha
References, PMID: 14610063
Next: step 2, step 4

(2)
Inputs: Non-canonical Wnts (DKK1)
Outputs: Non-canonical Wnts (DKK1) {active}
Enzyme or catalyst: GPC3 heterodimer {active} [plasma membrane]
References, PMID: 14610063, 18404367, 15537637
Next: step 3

(3)
Inhibitors (-): Non-canonical Wnts (DKK1) {active}
References, PMID: 14610063, 18404367, 15537637

(4)
Inputs: JNK1-2
Outputs: JNK1-2-active (MAPK8)
Compartment: intracellular
Enzyme or catalyst: GPC3 heterodimer {active} [plasma membrane]
Where:
  JNK1-2 = any of Jnk1 (MAPK8), JNK2 (MAPK9)
  JNK1-2-active (MAPK8) = any of Jnk1 (MAPK8) {active, O-phospho-L-threonine at 183, O4'-phospho-L-tyrosine at 185}, JNK2 (MAPK9) {active, O-phospho-L-threonine at 183, O4'-phospho-L-tyrosine at 185}
References, PMID: 14610063, 18404367, 15537637
Next: apoptosis

(5) Complex assembly
Inputs: PTCH1 [integral to membrane] + GPC3 [plasma membrane] + SHH Np/Cholesterol [extracellular region]
Outputs: SHH Np/Cholesterol/PTCH1 {active} [integral to membrane] + SHH Np/Cholesterol/GPC3 {inactive} [integral to membrane]
Where:
  SHH Np/Cholesterol = complex of SHH Np {S-palmitoyl-L-cysteine at 24}, Cholesterol
  SHH Np/Cholesterol/PTCH1 {active} = complex of PTCH1, SHH Np {S-palmitoyl-L-cysteine at 24}, Cholesterol
  SHH Np/Cholesterol/GPC3 {inactive} = complex of SHH Np {S-palmitoyl-L-cysteine at 24}, Cholesterol, GPC3
References, PMID: 18477453
Next: step 6

(6) Transport
Inputs: SHH Np/Cholesterol/GPC3 {inactive} [integral to membrane]
Outputs: SHH Np/Cholesterol/GPC3 {inactive} [late endosome]
References, PMID: 18477453

Members (9): BMP4, DKK1, FGF7, FURIN, GPC3, MAPK8, MAPK9, PTCH1, SHH